Organism: Homo sapiens

Regulation collected from pathway and interaction resources:
NR1I2 (Nuclear receptor subfamily 1 group I member 2) induces transcription of [this gene product] [ExTRI, GEREDB, HTRI, HTRIdb, DoRothEA confidence D; PMID 12869636, 16936065, 20086032]
ESR1 (Estrogen receptor) represses transcription of [this gene product] [DoRothEA-A, ExTRI, HTRI, HTRIdb, TRRUST, DoRothEA confidence A; PMID 20675569]
GATA2 (Endothelial transcription factor GATA-2) induces transcription of [this gene product] [ExTRI, GEREDB, NTNU.Curated, Pavlidis2021; PMID 20206639]
GATA4 (Transcription factor GATA-4) induces transcription of [this gene product] [ExTRI, GEREDB, NTNU.Curated; PMID 20206639]
NR1I3 (Nuclear receptor subfamily 1 group I member 3) induces transcription of [this gene product] [ExTRI, HTRI, HTRIdb, DoRothEA confidence D; PMID 12869636]
NR3C1 (Glucocorticoid receptor) induces transcription of [this gene product] [ExTRI, NTNU.Curated; PMID 12869636]
RORC (Nuclear receptor ROR-gamma) induces transcription of [this gene product] [ExTRI, NTNU.Curated; PMID 19164466]
Transcription factors without a cited paper, each regulates transcription of [this gene product]: FOXA3 [HOCOMOCO, TFe, DoRothEA confidence A]
hsa-miR-29a-3p targets the mRNA of [this gene product] [miRTarBase; PMID 26296572]
Small molecules without a cited paper, each acts on [this gene product]: 117947097, 126941, 135398738, 2179, 2478, 2578, 31703, 3385, 3397, 36462, 448537, 4493, 5328940, 5426, 5743, 5746, 5865, 6253, 657181, 667490 [CancerDrugsDB]
Binding partners, no direction known: POR [HINT, HPRD; PMID 15680923, 9398194]

Intercellular roles and location: intracellular, receptor

Target: CYP2C19
Identifier: P33261
Protein name: Cytochrome P450 2C19